MetaCyc pathway: 5-hydroxybenzimidazolyl adenosylcobamide biosynthesis from adenosylcobinamide-GDP

3 reactions in ModelSEED biochemistry, ordered through shared intermediates.

1. rxn43942 | unnamed reaction | Nicotinate ribonucleotide + 1H-benzimidazol-5-ol <=> H+ + Niacin + 5-hydroxybenzimidazole ribotide phosphate
2. rxn46006 | unnamed reaction | Adenosylcobinamide-GDP + 5-hydroxybenzimidazole ribotide phosphate <=> 3 H+ + GMP + Coalpha-[alpha-(5-hydroxybenzimidazolyl)]-Cobeta-adenosylcobamide 5'-phosphate
3. rxn48494 | unnamed reaction | H2O + H+ + Coalpha-[alpha-(5-hydroxybenzimidazolyl)]-Cobeta-adenosylcobamide 5'-phosphate <=> Phosphate + Coalpha-[alpha-(5-hydroxybenzimidazolyl)]-Cobeta-adenosylcobamide

Classes: Adenosylcobamide Biosynthesis; Cobamide de novo Biosynthesis; Cobamide Biosynthesis; Vitamin Biosynthesis; Cofactor, Prosthetic Group, Electron Carrier, and Vitamin Biosynthesis